Reaction: Acetyl-CoA + Carboxybiotin-carboxyl-carrier protein <-> Malonyl-CoA + Holo-[carboxylase] (SABIO-RK)
Pathways: Fatty acid biosynthesis
KEGG Reaction: R04386
MetaNetX Reaction: MNXR152742

Escherichia coli: acetyl-CoA carboxytransferase (EC 2.1.3.15), accA (P0ABD5), accD (P0A9Q5), accD (P0A9Q5). Source: Identification and characterization of the first class of potent bacterial acetyl-CoA carboxylase inhibitors with antibacterial activity (PMID 15066985).
  - Holo-[carboxylase] + Malonyl-CoA => Acetyl-CoA + Carboxybiotin-carboxyl-carrier protein; inhibited by Moiramide B; concentration(Malonyl-CoA) 0.0001 M, concentration(Moiramide B) 1e-10 to 1e-07 M, concentration(Biotin-carboxyl-carrier protein) 0.01 M, IC50(Moiramide B) 6e-09 M
  - Malonyl-CoA + Holo-[carboxylase] => Carboxybiotin-carboxyl-carrier protein + Acetyl-CoA; inhibited by Moiramide B; rate law Competitive inhibition; recombinant; pH 8, 22 °C; concentration(Moiramide B) 0 to 4e-08 M, concentration(Holo-[carboxylase]) 0.01 M, Ki(Moiramide B) 5e-09 M, concentration(Malonyl-CoA) 0 to 0.0006 M, Km(Malonyl-CoA) 0.0001 ± 3e-05 M
  - Holo-[carboxylase] + Malonyl-CoA => Carboxybiotin-carboxyl-carrier protein + Acetyl-CoA; inhibited by Andrimid; concentration(Malonyl-CoA) 0.0001 M, IC50(Andrimid) 1.3e-08 M, concentration(Biotin-carboxyl-carrier protein) 0.01 M
Escherichia coli: acetyl-CoA carboxytransferase (EC 2.1.3.15), accA (P0ABD5), accD (P0A9Q5), accA (P0ABD5). Source: Identification and characterization of the first class of potent bacterial acetyl-CoA carboxylase inhibitors with antibacterial activity (PMID 15066985).
  - Holo-[carboxylase] + Malonyl-CoA => Acetyl-CoA + Carboxybiotin-carboxyl-carrier protein; rate law Michaelis-Menten; recombinant; pH 8, 22 °C; specific enz. activity 0.00015 mol s^-1 g^-1, Km(Malonyl-CoA) 0.0001 ± 3e-05 M, concentration(Holo-[carboxylase]) 0.01 M
  - Holo-[carboxylase] + Malonyl-CoA => Carboxybiotin-carboxyl-carrier protein + Acetyl-CoA; rate law Michaelis-Menten; recombinant; pH 8, 22 °C; specific enz. activity 0.00015 mol s^-1 g^-1, Km(Holo-[carboxylase]) 0.01 ± 0.005 M, concentration(Malonyl-CoA) 0.0001 M
Staphylococcus aureus: acetyl-CoA carboxytransferase (EC 2.1.3.15).
  - Malonyl-CoA + Holo-[carboxylase] => Acetyl-CoA + Carboxybiotin-carboxyl-carrier protein; rate law Michaelis-Menten; recombinant; pH 8, 22 °C; specific enz. activity 6.667e-06 mol s^-1 g^-1, concentration(Holo-[carboxylase]) 0.01 M, Km(Malonyl-CoA) 0.00015 ± 5e-05 M
Staphylococcus aureus: acetyl-CoA carboxytransferase (EC 2.1.3.15). Source: Identification and characterization of the first class of potent bacterial acetyl-CoA carboxylase inhibitors with antibacterial activity (PMID 15066985).
  - Malonyl-CoA + Holo-[carboxylase] => Carboxybiotin-carboxyl-carrier protein + Acetyl-CoA; rate law Michaelis-Menten; recombinant; pH 8, 22 °C; Km(Holo-[carboxylase]) 0.07 ± 0.03 M, concentration(Malonyl-CoA) 0.0001 M, specific enz. activity 6.667e-06 mol s^-1 g^-1
  - Malonyl-CoA + Holo-[carboxylase] => Carboxybiotin-carboxyl-carrier protein + Acetyl-CoA; inhibited by Andrimid
  - Holo-[carboxylase] + Malonyl-CoA => Acetyl-CoA + Carboxybiotin-carboxyl-carrier protein; inhibited by Moiramide B